Multi-omics analysis reveals the host–microbe interactions in aged rhesus macaques
Multi-omics analysis reveals the host–microbe interactions in aged rhesus macaques. Jue Xu, et al. Front Microbiol. 2022;13:993879. PMC9551614, F5

Dysregulation of tryptophan metabolism in aged CRs. Tryptophan obtained from food is absorbed in the small intestine. Up-regulation of key gene TPH1, which is involved in 5-HT synthesis, and up-regulation of IFN-γ, which is involved in the conversion of tryptophan into kynurenine, suggest a decrease in circulating tryptophan in aged CRs. On the other hand, in the colon, tryptophan is metabolized by gut microbiota to produce indole-3-carboxaldehyde, 3-indolepropionic acid, and indoleacrylic acid. Our results showed that Lactobacillus abundance decreased in old CRs, leading to a decrease in AhR ligands in the plasma. Down-regulation of the Toll-like receptor TLR1:TLR2 and Toll-like receptor 3 signaling pathways and up-regulation of vitamin D biosynthetic process pathway suggested that activity of DCs decreased, which may lead to a decrease in IL-27 expression and an increase in IL-21 expression. The decrease in microbial tryptophan metabolites may affect intestinal mucosal barrier integrity, allowing gut pathogens (such as Salmonella and Sarcina) to invade the host. Thus, these changes can induce the occurrence of inflammation and various gut diseases. Increased FFAs can lead to inflammation and accumulation of CARs, which may induce various metabolic diseases in aged CRs. CRs: Chinese rhesus macaques; AhR: Aryl hydrocarbon receptor; DCs: Dendritic cells; FFA: Free fatty acids; CAR: Acyl carnitine.

Automatic matches of the figure's words to Homo sapiens gene names (unchecked): IFNG, AHR, IL27, CXADR, NR1I3
